Regulon: RbsR2 regulon
Organism: Staphylococcus haemolyticus JCSC1435
Source: RegPrecise 3
Regulator type: Transcription factor
Regulation mode: repressor
Size: 6 genes in 1 operons
Method: comparative genomics reconstruction; positions are relative to the first gene's start codon
Biological process: Ribose utilization
Effector: Ribose
Regulator family: LacI
Regulator locus tag: SH0174
Regulog: RbsR2 - Staphylococcaceae

Regulated operons:
- rbsR2-rbsK-rbsD-rbsA-rbsC-rbsB. Site: TCATGTAAGCGGTTACATAA at -33 (score 6.6). Genes: rbsR2 (SH0174): Transcriptional repressor of ribose utilization RbsR2, LacI family; rbsK (SH0175): Ribokinase (EC 2.7.1.15); rbsD (SH0176): D-ribose pyranase (D-ribose mutarotase) (EC 5.5.1.n1); rbsA (SH0177): Ribose ABC transport system, ATP-binding protein RbsA (TC 3.A.1.2.1); rbsC (SH0178): Ribose ABC transport system, permease protein RbsC (TC 3.A.1.2.1); rbsB (SH0179): Ribose ABC transport system, periplasmic ribose-binding protein RbsB (TC 3.A.1.2.1).
